SKA1 (spindle and kinetochore associated complex subunit 1)
Signalling relations curated in SPIKE. Organism: Homo sapiens.

- Upstream: MYC activates (+) SKA1 by transcription regulation. MYC putative target genes [Zeller 2006, PMID 17093053]
- Interacts with: NDC80 [PMID 17093495]; BLOC1S6 (Y2H) [PMID 16189514, 17145710]; SKA2 [PMID 17093495]; TUBA4A [PMID 17093495]; CCDC197 (Y2H) [PMID 17145710]; CENPE [PMID 17093495]